A KEGG ortholog group

Functional classification
KEGG Orthology (KO) > Not Included in Pathway or Brite > Unclassified: genetic information processing > Viral proteins

This ortholog is Bacillus phage endonuclease.
KEGG ortholog K27438
